Pathway figure: Metabolic pathway of key aroma compounds
Paper: Dynamic Changes in Aroma Compounds during Processing of Flat Black Tea: Combined GC-MS with Proteomic Analysis. Cun Ao, et al. Foods. 2024 Oct;13(20). PMC11507447, F7

Caption: Metabolic pathway of key aroma compounds. (A) The synthesis pathway of terpenes; (B) the metabolic pathway of fatty acid-derived aroma compounds. The boxes of different colours from left to right are FL, FWL, FTL, FCL, FFL, FSL, and FBT; red and green colours represent above-mean level and below-mean level, respectively. G3P: D-glyceradehyde-3-phosphate; Geranyl-PP: geranyl diphosphate; LOX: lipoxygenase
